EPSP synthase (At2g45300, UniProt P05466)

Organism: Arabidopsis thaliana
EC: 2.5.1.19

Function:
5-enolpyruvylshikimate-3-phosphate (EPSP) synthase is an enzyme in the chloroplast that catalyzes the sixth chemical reaction in the shikimate pathway which converts shikimate-3-phosphate and phosphoenolpyruvate to 5-enolpyruvylshikimate-3-phosphate (EPSP) (Wikipedia). In Arabidopsis thaliana, EPSP synthase is encoded by one functional gene (At2g45300) and one putative gene (F27K7.11).

Reactions catalysed:
shikimate 3-phosphate + Phosphoenolpyruvic acid => EPSP + Phosphate